Relations of Homo sapiens DSP in PhosphoSitePlus, through Pathway Commons

DSP has its phosphorylation controlled by GSK3B [PMID 7525582, 18669648, 24719451, 25010392, 25159151, 25733715 and 1 more]; PRKACA [PMID 7525582, 18669648, 24719451, 25010392, 25159151, 25733715 and 1 more].